E-Phenylitaconyl-CoA (cpd06710) in ModelSEED biochemistry

formula C32H39N7O19P3S, charge -5, mass 951.0; SMILES CC(C)(COP(=O)([O-])OP(=O)([O-])OC[C@H]1O[C@@H](n2cnc3c(N)ncnc32)[C@H](O)[C@@H]1OP(=O)([O-])[O-])[C@@H](O)C(=O)NCCC(=O)NCCSC(=O)/C(=C/c1ccccc1)CC(=O)[O-]; InChIKey CIZCKPNGZPENDV-RUCZCKOISA-I

Synonyms: (E)-2-benzylidenesuccinyl-CoA; (E)-2-Benzylidenesuccinyl-CoA

KEGG C09818; MetaCyc E-PHENYLITACONYL-COA; ChEBI 58519; BiGG phitcoa

Formed in:
- Benzylsuccinyl-CoA + 2 Electron-transferring flavoprotein <=> E-Phenylitaconyl-CoA + 2 Reduced electron-transferring flavoprotein (rxn06940, EC 1.3.8.3, 1.3.99.21)
- 2 H+ + Benzylsuccinyl-CoA + 2 ETF-Oxidized <=> E-Phenylitaconyl-CoA + 2 ETF-Reduced (rxn25055, EC 1.3.8.3)
- Benzylsuccinyl-CoA + ETF-Oxidized <=> E-Phenylitaconyl-CoA + ETF-Reduced (rxn46187, EC 1.3.8.3)
- H+ + Benzylsuccinyl-CoA + oxidized [electron-transfer flavoprotein] <=> E-Phenylitaconyl-CoA + Reduced electron-transferring flavoprotein (rxn49375)
Consumed in:
- H2O + E-Phenylitaconyl-CoA <=> (Hydroxymethylphenyl)succinyl-CoA (rxn03878, EC 4.2.1.-)